Pathway figure: Pathway engineering in yeast for synthesizing the complex polyketide bikaverin
Paper: Pathway engineering in yeast for synthesizing the complex polyketide bikaverin. Meng Zhao, et al. Nat Commun. 2020;11:6197. PMC7713123, Fig. 1
Candidate Homo sapiens genes, from OCR of the figure and alias matching: CLC, TPI1, PGK1, RPS2, ENO2

Caption: a In the bikaverin biosynthetic pathway, the polyketide synthase Bik1, activated by phosphopantetheinyl transferase (PPTase), condenses one acetyl-CoA and eight malonyl-CoA units to form pre-bikaverin. The modifying enzymes Bik2 (monooxygenase) and Bik3 (O-methyl-transferase) convert pre-bikaverin into the final product bikaverin. The groups modified by Bik2 or Bik3 are highlighted in red or purple, respectively. SAT, starter unit acyltransferase; KS, ketosynthase; MAT, malonyl:ACP acyltransferase; PT, product template; ACP, acyl carrier protein; TE/CLC, thioesterase/claisen cyclase; SAM, S-adenosylmethionine; SAH, S-adenosylhomocysteine. b The constructed bikaverin pathway encoding plasmid. The ppt1, npgA, and bik genes (bik1, bik2, bik3, bik6) were codon-optimized, synthesized, and assembled into the pRS416 plasmid vector and transformed into S. cerevisiae.
